Pathway: glycolysis
Organism: Rattus norvegicus (Rat)

Class: Carbohydrate degradation

Sub-pathway: D-glyceraldehyde 3-phosphate and glycerone phosphate from D-glucose
Step 1 of 4: Hexokinase-4, gene Gck, UniProt P17712, EC 2.7.1.1
  a D-hexose + ATP => a D-hexose 6-phosphate + ADP + H(+) [RHEA:22740] PMID:12513690, PMID:6477520
  D-fructose + ATP => D-fructose 6-phosphate + ADP + H(+) [RHEA:16125] PMID:6477520
  D-glucose + ATP => D-glucose 6-phosphate + ADP + H(+) [RHEA:17825] PMID:12513690, PMID:6477520
  D-mannose + ATP => D-mannose 6-phosphate + ADP + H(+) [RHEA:11028]
  Regulation: Subject to allosteric regulation (By similarity). Low glucose and high fructose-6-phosphate triggers association with the inhibitor GCKR followed by sequestration in the nucleus (PubMed:10456334).
  Location: Cytoplasm. Nucleus. Mitochondrion
  Function: Catalyzes the phosphorylation of hexose, such as D-glucose, D-fructose and D-mannose, to hexose 6-phosphate (D-glucose 6-phosphate, D-fructose 6-phosphate and D-mannose 6-phosphate, respectively) (PubMed:12513690, PubMed:24187134, PubMed:6477520). Compared to other hexokinases, has a weak affinity for D-glucose, and is effective only when glucose is abundant (PubMed:6477520). Mainly expressed in pancreatic beta cells and the liver and constitutes a rate-limiting step in glucose metabolism in these tissues (By similarity). Since insulin secretion parallels glucose metabolism and the low glucose affinity of GCK ensures that it can change its enzymatic activity within the physiological range of glucose concentrations, GCK acts as a glucose sensor in the pancreatic beta cell (By similarity). In pancreas, plays an important role in modulating insulin secretion (By similarity). In liver, helps to facilitate the uptake and conversion of glucose by acting as an insulin-sensitive determinant of hepatic glucose usage (By similarity). Required to provide D-glucose 6-phosphate for the synthesis of glycogen (By similarity). Mediates the initial step of glycolysis by catalyzing phosphorylation of D-glucose to D-glucose 6-phosphate (PubMed:12513690, PubMed:6477520).
  Evidence for the pathway: curator inference (PMID:12513690, PMID:6477520)
Step 1 of 4: Hexokinase-1, gene Hk1, UniProt P05708, EC 2.7.1.1
  a D-hexose + ATP => a D-hexose 6-phosphate + ADP + H(+) [RHEA:22740] PMID:13211595, PMID:3579310, PMID:5871820
  D-fructose + ATP => D-fructose 6-phosphate + ADP + H(+) [RHEA:16125] PMID:13211595, PMID:5871820
  D-glucose + ATP => D-glucose 6-phosphate + ADP + H(+) [RHEA:17825] PMID:13211595, PMID:5871820
  D-mannose + ATP => D-mannose 6-phosphate + ADP + H(+) [RHEA:11028] PMID:13211595
  D-glucosamine + ATP => D-glucosamine 6-phosphate + ADP + H(+) [RHEA:10948]
  Regulation: Hexokinase is an allosteric enzyme inhibited by its product D-glucose 6-phosphate. Hexokinase activity is inhibited by N-acetyl-D-glucosamine.
  Location: Mitochondrion outer membrane; Peripheral membrane protein. Cytoplasm, cytosol
  Function: Catalyzes the phosphorylation of various hexoses, such as D-glucose, D-glucosamine, D-fructose, D-mannose and 2-deoxy-D-glucose, to hexose 6-phosphate (D-glucose 6-phosphate, D-glucosamine 6-phosphate, D-fructose 6-phosphate, D-mannose 6-phosphate and 2-deoxy-D-glucose 6-phosphate, respectively) (PubMed:13211595, PubMed:3579310, PubMed:5871820). Mediates the initial step of glycolysis by catalyzing phosphorylation of D-glucose to D-glucose 6-phosphate (PubMed:13211595, PubMed:5871820). Involved in innate immunity and inflammation by acting as a pattern recognition receptor for bacterial peptidoglycan (By similarity). When released in the cytosol, N-acetyl-D-glucosamine component of bacterial peptidoglycan inhibits the hexokinase activity of HK1 and causes its dissociation from mitochondrial outer membrane, thereby activating the NLRP3 inflammasome (By similarity).
  Evidence for the pathway: curator inference (PMID:5871820)
Step 1 of 4: Hexokinase-2, gene Hk2, UniProt P27881, EC 2.7.1.1
  a D-hexose + ATP => a D-hexose 6-phosphate + ADP + H(+) [RHEA:22740] PMID:5871820
  D-fructose + ATP => D-fructose 6-phosphate + ADP + H(+) [RHEA:16125] PMID:5871820
  D-glucose + ATP => D-glucose 6-phosphate + ADP + H(+) [RHEA:17825] PMID:5871820
  Regulation: Hexokinase activity is specifically inhibited by 2,6-disubstituted glucosamines.
  Location: Mitochondrion outer membrane; Peripheral membrane protein. Cytoplasm, cytosol
  Evidence for the pathway: curator inference (PMID:5871820)
Step 1 of 4: Hexokinase-3, gene Hk3, UniProt P27926, EC 2.7.1.1
  a D-hexose + ATP => a D-hexose 6-phosphate + ADP + H(+) [RHEA:22740] PMID:5871820
  D-fructose + ATP => D-fructose 6-phosphate + ADP + H(+) [RHEA:16125] PMID:5871820
  D-glucose + ATP => D-glucose 6-phosphate + ADP + H(+) [RHEA:17825] PMID:5871820
  Regulation: Hexokinase is an allosteric enzyme inhibited by its product D-glucose 6-phosphate.
  Evidence for the pathway: curator inference (PMID:5871820)
Step 2 of 4: Glucose-6-phosphate isomerase, gene Gpi, UniProt Q6P6V0, EC 5.3.1.9, 5.1.3.-
  alpha-D-glucose 6-phosphate <=> beta-D-fructose 6-phosphate [RHEA:11816] PMID:2709006
  alpha-D-glucose 6-phosphate <=> beta-D-glucose 6-phosphate [RHEA:16249]
  alpha-D-fructose 6-phosphate <=> beta-D-fructose 6-phosphate [RHEA:85579]
  alpha-D-mannose 6-phosphate <=> beta-D-mannose 6-phosphate [RHEA:85583]
  D-glucose 6-phosphate <=> D-mannose 6-phosphate [RHEA:85575]
  Location: Cytoplasm. Secreted
  Function: Isomerase that catalyzes the conversion of alpha-D-glucose-6-phosphate to beta-D-fructose-6-phosphate, the second step in glycolysis, and the reverse reaction in gluconeogenesis, within the cytoplasm (PubMed:2709006). Also shows C2-epimerase activity, interconverting D-glucose-6-phosphate (G6P) and D-mannose-6-phosphate (M6P) (By similarity). Also displays anomerase activity, interconverting alpha and beta-anomeric forms of G6P, D-fructose-6-phosphate and M6P (By similarity). In addition to its metabolic role, this enzyme functions extracellularly as a cytokine: acts as autocrine motility factor (AMF), a secreted angiogenic factor that enhances endothelial cell motility. Functions as neuroleukin, a neurotrophic factor supporting the survival of spinal and sensory neurons. Released by lectin-stimulated T-cells to induce immunoglobulin secretion (By similarity).
  Evidence for the pathway: experimental (PMID:2709006)
Step 3 of 4: ATP-dependent 6-phosphofructokinase, liver type, gene Pfkl, UniProt P30835, EC 2.7.1.11
  beta-D-fructose 6-phosphate + ATP => beta-D-fructose 1,6-bisphosphate + ADP + H(+) [RHEA:16109]
  Cofactors: Mg(2+)
  Regulation: Allosterically activated by ADP, AMP, or fructose 2,6-bisphosphate, and allosterically inhibited by ATP or citrate. GlcNAcylation by OGT overcomes allosteric regulation (By similarity).
  Location: Cytoplasm
  Evidence for the pathway: by sequence model
Step 3 of 4: ATP-dependent 6-phosphofructokinase, muscle type, gene Pfkm, UniProt P47858, EC 2.7.1.11
  beta-D-fructose 6-phosphate + ATP => beta-D-fructose 1,6-bisphosphate + ADP + H(+) [RHEA:16109]
  Cofactors: Mg(2+)
  Regulation: Allosterically activated by ADP, AMP, or fructose 2,6-bisphosphate, and allosterically inhibited by ATP or citrate.
  Location: Cytoplasm
  Evidence for the pathway: by sequence model
Step 3 of 4: ATP-dependent 6-phosphofructokinase, platelet type, gene Pfkp, UniProt P47860, EC 2.7.1.11
  beta-D-fructose 6-phosphate + ATP => beta-D-fructose 1,6-bisphosphate + ADP + H(+) [RHEA:16109]
  Cofactors: Mg(2+)
  Regulation: Allosterically activated by ADP, AMP, or fructose 2,6-bisphosphate, and allosterically inhibited by ATP or citrate.
  Location: Cytoplasm
  Function: Catalyzes the phosphorylation of D-fructose 6-phosphate to fructose 1,6-bisphosphate by ATP, the first committing step of glycolysis.
  Evidence for the pathway: by sequence model
Step 4 of 4: Fructose-bisphosphate aldolase A, gene Aldoa, UniProt P05065, EC 4.1.2.13
  beta-D-fructose 1,6-bisphosphate <=> D-glyceraldehyde 3-phosphate + dihydroxyacetone phosphate [RHEA:14729]
  Location: Cytoplasm, myofibril, sarcomere, I band. Cytoplasm, myofibril, sarcomere, M line
Step 4 of 4: Fructose-bisphosphate aldolase B, gene Aldob, UniProt P00884, EC 4.1.2.13
  beta-D-fructose 1,6-bisphosphate <=> D-glyceraldehyde 3-phosphate + dihydroxyacetone phosphate [RHEA:14729]
  beta-D-fructose 1-phosphate <=> D-glyceraldehyde + dihydroxyacetone phosphate [RHEA:30851]
  Location: Cytoplasm, cytosol. Cytoplasm, cytoskeleton, microtubule organizing center, centrosome, centriolar satellite
  Function: Catalyzes the aldol cleavage of fructose 1,6-biphosphate to form two triosephosphates dihydroxyacetone phosphate and D-glyceraldehyde 3-phosphate in glycolysis as well as the reverse stereospecific aldol addition reaction in gluconeogenesis. In fructolysis, metabolizes fructose 1-phosphate derived from the phosphorylation of dietary fructose by fructokinase into dihydroxyacetone phosphate and D-glyceraldehyde (By similarity). Acts as an adapter independently of its enzymatic activity, exerts a tumor suppressor role by stabilizing the ternary complex with G6PD and TP53 to inhibit G6PD activity and keep oxidative pentose phosphate metabolism in check (By similarity).
  Evidence for the pathway: by similarity
Step 4 of 4: Fructose-bisphosphate aldolase C, gene Aldoc, UniProt P09117, EC 4.1.2.13
  beta-D-fructose 1,6-bisphosphate <=> D-glyceraldehyde 3-phosphate + dihydroxyacetone phosphate [RHEA:14729]

Sub-pathway: D-glyceraldehyde 3-phosphate from glycerone phosphate
Step 1 of 1: Triosephosphate isomerase, gene Tpi1, UniProt P48500, EC 5.3.1.1, 4.2.3.3
  dihydroxyacetone phosphate = methylglyoxal + phosphate [RHEA:17937]
  D-glyceraldehyde 3-phosphate <=> dihydroxyacetone phosphate [RHEA:18585]
  Location: Cytoplasm
  Evidence for the pathway: by sequence model

Sub-pathway: pyruvate from D-glyceraldehyde 3-phosphate
Step 1 of 5: Glyceraldehyde-3-phosphate dehydrogenase, gene Gapdh, UniProt P04797, EC 1.2.1.12, 2.6.99.-
  D-glyceraldehyde 3-phosphate + phosphate + NAD(+) <=> (2R)-3-phospho-glyceroyl phosphate + NADH + H(+) [RHEA:10300] PMID:17934141
  S-nitroso-L-cysteinyl-[GAPDH] + L-cysteinyl-[protein] => L-cysteinyl-[GAPDH] + S-nitroso-L-cysteinyl-[protein] [RHEA:66684] PMID:20972425
  D-erythrose 4-phosphate + phosphate + NAD(+) = (2R,3R)-1,4-bisphosphoerythronate + NADH + H(+) [RHEA:86563]
  Regulation: Glyceraldehyde-3-phosphate dehydrogenase activity is inhibited by fumarate, via the formation of S-(2-succinyl)cysteine residues.
  Location: Cytoplasm, cytosol. Cytoplasm, cytoskeleton. Nucleus
  Function: Catalyzes the conversion of D-glyceraldehyde 3-phosphate (G3P) into 3-phospho-D-glyceroyl phosphate in glycolysis and the reverse reaction in gluconeogenesis (PubMed:17934141). Also catalyzes the side reaction which converts D-erythrose 4-phosphate to 1,4-bisphosphoerythronate with 3500-fold lower catalytic efficiency than it displays with G3P (By similarity). 1,4-bisphosphoerythronate is subsequently converted to 4-phosphoerythronate which can be dephosphorylated by PGP, preventing the accumulation of high 4-phosphoerythronate levels which would otherwise inhibit the pentose phosphate pathway (By similarity). Shows nitrosylase activity, thereby playing a role in nuclear functions (PubMed:15951807, PubMed:20972425). Modulates the organization and assembly of the cytoskeleton. Facilitates the CHP1-dependent microtubule and membrane associations through its ability to stimulate the binding of CHP1 to microtubules (PubMed:15312048). Component of the GAIT (gamma interferon-activated inhibitor of translation) complex which mediates interferon-gamma-induced transcript-selective translation inhibition in inflammation processes. Upon interferon-gamma treatment assembles into the GAIT complex which binds to stem loop-containing GAIT elements in the 3'-UTR of diverse inflammatory mRNAs (such as ceruplasmin) and suppresses their translation (By similarity). Also plays a role in innate immunity by promoting TNF-induced NF-kappa-B activation and type I interferon production, via interaction with TRAF2 and TRAF3, respectively (By similarity). Participates in nuclear events including transcription, RNA transport, DNA replication and apoptosis (PubMed:10424669, PubMed:15951807, PubMed:20972425). Nuclear functions are probably due to the nitrosylase activity that mediates cysteine S-nitrosylation of nuclear target proteins such as SIRT1, HDAC2 and PRKDC (PubMed:15951807, PubMed:20972425).
Step 1 of 5: Glyceraldehyde-3-phosphate dehydrogenase, testis-specific, gene Gapdhs, UniProt Q9ESV6, EC 1.2.1.12
  D-glyceraldehyde 3-phosphate + phosphate + NAD(+) <=> (2R)-3-phospho-glyceroyl phosphate + NADH + H(+) [RHEA:10300]
  Location: Cytoplasm
  Function: Catalyzes the conversion of D-glyceraldehyde 3-phosphate (G3P) into 3-phospho-D-glyceroyl phosphate in glycolysis and the reverse reaction in gluconeogenesis (By similarity). May play an important role in regulating the switch between different pathways for energy production during spermiogenesis and in the spermatozoon. Required for sperm motility and male fertility (By similarity).
Step 2 of 5: Phosphoglycerate kinase 1, gene Pgk1, UniProt P16617, EC 2.7.11.1, 2.7.2.3
  (2R)-3-phosphoglycerate + ATP <=> (2R)-3-phospho-glyceroyl phosphate + ADP [RHEA:14801]
  L-seryl-[protein] + ATP = O-phospho-L-seryl-[protein] + ADP + H(+) [RHEA:17989]
  Cofactors: Mg(2+)
  Location: Cytoplasm, cytosol. Mitochondrion matrix
  Function: Catalyzes one of the two ATP producing reactions in the glycolytic pathway via the reversible conversion of 1,3-diphosphoglycerate to 3-phosphoglycerate. Both L- and D- forms of purine and pyrimidine nucleotides can be used as substrates, but the activity is much lower on pyrimidines. In addition to its role as a glycolytic enzyme, it seems that PGK-1 acts as a polymerase alpha cofactor protein (primer recognition protein). Acts as a protein kinase when localized to the mitochondrion where it phosphorylates pyruvate dehydrogenase kinase PDK1 to inhibit pyruvate dehydrogenase complex activity and suppress the formation of acetyl-coenzyme A from pyruvate, and consequently inhibit oxidative phosphorylation and promote glycolysis. May play a role in sperm motility.
  Evidence for the pathway: by similarity
Step 4 of 5: Alpha-enolase, gene Eno1, UniProt P04764, EC 4.2.1.11
  (2R)-2-phosphoglycerate <=> phosphoenolpyruvate + H2O [RHEA:10164] PMID:8594891
  Cofactors: Mg(2+)
  Location: Cytoplasm. Cell membrane
  Function: Enolase that catalyzes the conversion of 2-phosphoglycerate to phosphoenolpyruvate in glycolysis and the reverse reaction in gluconeogenesis. Also involved in various processes such as growth control, hypoxia tolerance and allergic responses. May also function in the intravascular and pericellular fibrinolytic system due to its ability to serve as a receptor and activator of plasminogen on the cell surface of several cell-types such as leukocytes and neurons. Stimulates immunoglobulin production.
  Evidence for the pathway: curator inference (PMID:8594891)
Step 4 of 5: Gamma-enolase, gene Eno2, UniProt P07323, EC 4.2.1.11
  (2R)-2-phosphoglycerate <=> phosphoenolpyruvate + H2O [RHEA:10164]
  Cofactors: Mg(2+)
  Location: Cytoplasm. Cell membrane
  Function: Enolase that catalyzes the conversion of 2-phosphoglycerate to phosphoenolpyruvate in glycolysis and the reverse reaction in gluconeogenesis (By similarity). Has neurotrophic and neuroprotective properties on a broad spectrum of central nervous system (CNS) neurons. Binds, in a calcium-dependent manner, to cultured neocortical neurons and promotes cell survival (PubMed:7753500).
Step 4 of 5: Beta-enolase, gene Eno3, UniProt P15429, EC 4.2.1.11
  (2R)-2-phosphoglycerate <=> phosphoenolpyruvate + H2O [RHEA:10164] PMID:8594891
  Cofactors: Mg(2+)
  Location: Cytoplasm
  Function: Enolase that catalyzes the conversion of 2-phosphoglycerate to phosphoenolpyruvate in glycolysis and the reverse reaction in gluconeogenesis. Appears to have a function in striated muscle development and regeneration.
  Evidence for the pathway: curator inference (PMID:8594891)
Step 5 of 5: Pyruvate kinase PKLR, gene Pklr, UniProt P12928, EC 2.7.1.40
  phosphoenolpyruvate + ADP + H(+) => pyruvate + ATP [RHEA:18157]
  (S)-lactate + ATP = (2S)-2-phospholactate + ADP + H(+) [RHEA:86567]
  Cofactors: Mg(2+), Mn(2+), K(+)
  Regulation: Allosterically activated by fructose 1,6-bisphosphate.
  Function: Pyruvate kinase that catalyzes the conversion of phosphoenolpyruvate to pyruvate with the synthesis of ATP, and which plays a key role in glycolysis. Also produces the side product 2-phospholactate which can inhibit fructose-2,6-bisphosphate production. 2-phospholactate can be dephosphorylated by PGP which prevents the inhibition of fructose-2,6-bisphosphate production and allows glycolysis to occur.
  Evidence for the pathway: by similarity
Step 5 of 5: Pyruvate kinase PKM, gene Pkm, UniProt P11980, EC 2.7.1.40, 2.7.11.1, 2.7.10.2
  phosphoenolpyruvate + ADP + H(+) => pyruvate + ATP [RHEA:18157]
  pyruvate + ATP = phosphoenolpyruvate + ADP + H(+) [RHEA:18157]
  L-tyrosyl-[protein] + ATP => O-phospho-L-tyrosyl-[protein] + ADP + H(+) [RHEA:10596]
  L-threonyl-[protein] + ATP => O-phospho-L-threonyl-[protein] + ADP + H(+) [RHEA:46608]
  Cofactors: Mg(2+), K(+)
  Regulation: [Isoform M2]: Isoform M2 is allosterically activated by D-fructose 1,6-bisphosphate (FBP). Inhibited by oxalate and 3,3',5-triiodo-L-thyronine (T3). The activity of the tetrameric form is inhibited by PML. Selective binding to tyrosine-phosphorylated peptides releases the allosteric activator FBP, leading to inhibition of PKM enzymatic activity, this diverts glucose metabolites from energy production to anabolic processes when cells are stimulated by certain growth factors. Glycolytic flux are highly dependent on de novo biosynthesis of serine and glycine, and serine is a natural ligand and allosteric activator of isoform M2.
  Regulation: [Isoform M1]: Has high pyruvate kinase activity by itself and does not require allosteric activation by D-fructose 1,6-bisphosphate (FBP) for activity.
  Location: [Isoform M2]: Cytoplasm. Nucleus. [Isoform M1]: Cytoplasm
  Function: Catalyzes the final rate-limiting step of glycolysis by mediating the transfer of a phosphoryl group from phosphoenolpyruvate (PEP) to ADP, generating ATP. The ratio between the highly active tetrameric form and nearly inactive dimeric form determines whether glucose carbons are channeled to biosynthetic processes or used for glycolytic ATP production. The transition between the 2 forms contributes to the control of glycolysis and is important for tumor cell proliferation and survival.
  Function: [Isoform M2]: Isoform specifically expressed during embryogenesis that has low pyruvate kinase activity by itself and requires allosteric activation by D-fructose 1,6-bisphosphate (FBP) for pyruvate kinase activity. In addition to its pyruvate kinase activity in the cytoplasm, also acts as a regulator of transcription in the nucleus by acting as a protein kinase. Translocates into the nucleus in response to various signals, such as EGF receptor activation, and homodimerizes, leading to its conversion into a protein threonine- and tyrosine-protein kinase. Catalyzes phosphorylation of STAT3 at 'Tyr-705' and histone H3 at 'Thr-11' (H3T11ph), leading to activate transcription. Its ability to activate transcription plays a role in cancer cells by promoting cell proliferation and promote tumorigenesis (By similarity). Promotes the expression of the immune checkpoint protein CD274 in BMAL1-deficient macrophages. May also act as a translation regulator for a subset of mRNAs, independently of its pyruvate kinase activity: associates with subpools of endoplasmic reticulum-associated ribosomes, binds directly to the mRNAs translated at the endoplasmic reticulum and promotes translation of these endoplasmic reticulum-destined mRNAs (By similarity). Plays a role in caspase independent cell death of tumor cells (By similarity).
  Function: [Isoform M1]: Pyruvate kinase isoform expressed in adult tissues, which replaces isoform M2 after birth. In contrast to isoform M2, has high pyruvate kinase activity by itself and does not require allosteric activation by D-fructose 1,6-bisphosphate (FBP) for activity.
  Evidence for the pathway: by similarity
